OR51B2 (Homo sapiens): relations recorded in Comparative Toxicogenomics Database
Pathway Commons computed the links between genes from records about chemicals. Many just mean that two genes share a chemical or a treatment in the cited papers.

OR51B2 is affected by CGP 52608 [PMID 28238834]; benzo[a]pyrene [PMID 27901495]; bis(2-ethylhexyl) phthalate [PMID 31163220]; cadmium atom [PMID 35301059]; crocidolite asbestos [PMID 17331233]; hydrogen peroxide [PMID 34581912]; zoledronic acid [PMID 20977926].
OR51B2 is in a complex with RORA.